ubiquitin-like-conjugating enzyme ATG10
KEGG ortholog K08338
Symbol: ATG10

Pathways:
Autophagy - yeast (map04138)

Functional classification:
KEGG Orthology (KO) > Brite Hierarchies > Protein families: genetic information processing > Membrane trafficking
KEGG Orthology (KO) > Brite Hierarchies > Protein families: genetic information processing > Ubiquitin system
KEGG Orthology (KO) > Brite Hierarchies > Protein families: genetic information processing > Mitochondrial biogenesis
Membrane trafficking > Autophagy > Autophagosome formation proteins > Atg12 conjugation proteins
Ubiquitin system > Ubiquitin-conjugating enzymes (E2) > UBL-conjugating enzymes
Mitochondrial biogenesis > Mitochondrial quality control factors > Mitophagy factors > Autophagy-related proteins

Genes in model organisms:
Saccharomyces cerevisiae (budding yeast): ATG10

References:
Mizushima N et al. A protein conjugation system essential for autophagy. Nature 395:395-8 (1998) PMID:9759731
Shintani T et al. Apg10p, a novel protein-conjugating enzyme essential for autophagy in yeast. EMBO J 18:5234-41 (1999) doi:10.1093/emboj/18.19.5234
